Organism: Mus musculus
Source: PhosphoSitePlus disease-associated sites

Proteins with increased modification (1):
- Pxn (paxillin): Y88-p increased (dephosphorylation of PXN Y88 is tumor suppressive); PMID 20133777

Disease: colorectal cancer
